Resolvin E1 and resolvin D1 signaling decrease inflammation
Organism: Homo sapiens. WikiPathways WP5191.
Classified as: lipid signaling pathway; mature neutrophil; acinar cell

Signaling pathway of resolvin for resolution of inflammation in polymorphonuclear neutrophils and acinar cells

Interactions:
- RvD1 -> FPR2
- FPR2 -> PI-3 kinase I
- RvE1 -> CMKLR1
- RvE1 -> LTB4R
- CMKLR1 -> GRK1
- GRK1 -> ERK (EPHB2)
- ERK (EPHB2) -| [TNF-alpha signaling]
- LTB4R -| ADCY1
- LTB4 binds LTB4R (inhibited by RvE1)
- LTB4 stimulates AKT1 {P}
- AKT1 {P} => [NFkB pathway]
- (PIK3CG, PI-3 kinase I, PIK3CB, PIK3CA, PIK3CD) -> mTORC2 (dashed line)
- (PIK3CG, PI-3 kinase I, PIK3CB, PIK3CA, PIK3CD) -> PDK1
- mTORC2 -> AKT1 {P}
- AKT1 {P} -| [TNF-alpha signaling]
- PDK1 => AKT1 {P}
- ATP -> cAMP (catalysed by ADCY1)
- Epithelial integrity -> Epithelial integrity
- Secretion -> Secretion
- Migration -> Migration
- Apoptosis -> Apoptosis

Genes and proteins (13): LTB4R, FPR2, PDK1, AKT1, ADCY1, GRK1, CMKLR1, PIK3CG, PIK3CB, PIK3CA, PIK3CD, EPHB2, MTOR

Metabolites: RvE1, LTB4, ATP, RvD1, cAMP

Linked pathways: TNF-alpha signaling; NFkB pathway
Diagram labels: RvE2 also has a very similar function as RvE1, however the latter was found to be a stronger activator of the receptor CMKLR1.; LTB4 would normally bind to its receptor LTB4R and consequently activate AKT1 and NFkB pathway. However, when RvE1 is present, it binds to the receptor, therefore inhibiting the binding of LTB4 and inhibiting the NFkB pathway.; G α subunit; Ser473; Thr308; Nucleus; Polymorphonuclear neutrophil; Acinar cell
Literature for components:
- ADCY1: PMID 17339491
References:
- David Keinan et al. (2013) Understanding Resolvin Signaling Pathways to Improve Oral Health Pubmed. PMID 23528855
- Makoto Arita et al. (2007) Resolvin E1 selectively interacts with leukotriene B4 receptor BLT1 and ChemR23 to regulate inflammation Pubmed. PMID 17339491
- David Keinan et al. (2013) Understanding resolvin signaling pathways to improve oral health Pubmed. PMID 23528855